MNXR184950: reaction in the MetaNetX namespace

Reaction: (E)-ferulate (MNXM573) + Reduced flavin (MNXM728242) + O2 (MNXM735438) = Flavin (MNXM729101) + H2O (WATER)
Not balanced or not checked.
Compounds:
- (E)-ferulate (MNXM573; chebi:29749), C10H9O4, charge -1, SMILES COC1=CC(/C=C/C(=O)[O-])=CC=C1O
- Reduced flavin (MNXM728242; seedM:cpd21035), C12H11N4O2*, charge 0, SMILES [*]N1C2=CC(C)=C(C)C=C2NC2C(=O)NC(=O)N=C21
- O2 (MNXM735438; chebi:15379), O2, charge 0, SMILES O=O
- Flavin (MNXM729101; seedM:cpd11630), C12H9N4O2*, charge 0, SMILES [*]N1C2=CC(C)=C(C)C=C2N=C2C(=O)NC(=O)N=C21
- H2O (WATER; mnx:WATER), H2O, charge 0, SMILES [H]O[H]

The same reaction in each source database:
- ModelSEED rxn43078: O2 + Ferulate + Reduced flavin = H2O + Flavin
